Schematic networks detected in sarcoidosis patients illustrating the most predominant altered metabolic pathways and the biochemical linkage among the metabolites detected in sarcoidosis
Metabolomics connects aberrant bioenergetic, transmethylation, and gut microbiota in sarcoidosis. Andreea Geamanu, et al. Metabolomics. 2016 Feb;12:35. PMC4960975, F5

Schematic networks detected in sarcoidosis patients illustrating the most predominant altered metabolic pathways and the biochemical linkage among the metabolites detected in sarcoidosis. a MetaboAnalyst 3.0 output. NMR data were uploaded into MetaboAnalyst 3.0 software and significant metabolic pathways arranged according to the scores from the enrichment analysis (y axis) and from the topology analysis (x axis). b The three major pathways include fatty acid metabolism, glycolysis/TCA cycle, and homocysteine/methylamine pathway. The metabolites that are significantly increased in sarcoidosis patients are depicted in red, whereas the metabolites that are reduced are in blue (p < 0.05). Dashed arrows indicate multiple step processes
